Pathway figure: CD95-dependent apoptotic signaling
Paper: Therapeutic approaches targeting CD95L/CD95 signaling in cancer and autoimmune diseases. Vesna Risso, et al. Cell Death Dis. 2022 Mar;13(3):248. PMC8931059, F2
Text mining of the figure suggests these Homo sapiens genes: FADD, CASP3, BID

Caption: Representation of the CD95-mediated conventional or apoptotic pathway. The interaction between CD95 and its membrane-bound ligand mCD95L, triggers the recruitment of the adaptor protein FADD, which then recruits procaspase-8 generating the oligomerized DISC. The oligomerisation and auto-cleavage of procaspase-8 into its active form induces then the activation of the effector caspases-3, -6, -7 leading to apoptosis. Active caspase-8 is also able to cleave Bid, generating t-Bid that promotes Mitochondrial outer membrane permeabilization (MOMP) and thus the apoptosome-mediated effector caspase activation.
